Relations between molecules in a Homo sapiens pathway from PathBank.
Pathway Commons derived these pairs by rule from the database's reactions. Any PMIDs belong to those reactions, and may not test the pair.

- ADCY2 changes the state of PRKAR1A, PRKAR1B, PRKAR2A, PRKAR2B [PMID 1677768, 2001286, 2114169, 3104109, 6328915, 7589461 and 23 more].
- GNAS changes the state of PRKAR1A, PRKAR1B [PMID 1677768, 2001286, 2114169, 3104109, 6328915, 7589461 and 26 more]; PRKAR2A, PRKAR2B [PMID 1677768, 2001286, 2114169, 3104109, 6328915, 7589461 and 23 more].
- MC2R changes the state of POMC.
- MC2R controls transport of POMC.
- ATP is consumed under control of ADCY2 [PMID 7814360, 12834807, 14734786]; GNAS.
- ATP is used to produce 3',5'-cyclic AMP [PMID 6285339, 7814360, 12724328, 12834807, 14734786, 15521361]; diphosphate(4-).
- ADCY2 controls production of 3',5'-cyclic AMP [PMID 7814360, 12834807, 14734786]; diphosphate(4-).
- GNAS controls production of 3',5'-cyclic AMP [PMID 11895442, 12724320, 15598656]; diphosphate(4-).
- PRKACB controls transport of the chemical 3',5'-cyclic AMP.
- Found in complexes with one another: GNAS, GNB1, GNGT1 [PMID 9739091, 15782186, 25733868].

Genes (11): ADCY2, GNAS, GNB1, GNGT1, MC2R, POMC, PRKACB, PRKAR1A, PRKAR1B, PRKAR2A, PRKAR2B
Small molecules (3): 3',5'-cyclic AMP; ATP; diphosphate(4-)

Pathway: Corticotropin Activation of Cortisol Production